CPK10
Plasmodium falciparum, iPTMnet

Note: the organism is that of the substrates

Substrates (phosphorylation sites) (1):
- GAP45 (glideosome-associated protein 45): S103 (UniProt); S149 (UniProt); S89 (UniProt); PMID 22479457, 22558243, 18768477
